Molecular actions of HDIs in sarcoma
Therapeutic applications of histone deacetylase inhibitors in sarcoma. Fan Tang, et al. Cancer Treat Rev. ;59:33-45. PMC5581728, F2

Molecular actions of HDIs in sarcoma. HDIs upregulate some tumor suppressor genes and downregulate oncogenes gene expression. HDIs also induce apoptosis by extrinsic death receptor pathway, intrinsic mitochondrial pathway and caspase common pathway. Besides, HDIs cause cell cycle arrest, regulate autophagy, increase ROS generation, reduce invasion ability and induced cell differentiation in sarcomas.

Automatic matches of the figure's words to Homo sapiens gene names (unchecked): FUS, FADD, BAX, RARA, PTEN, MDM2, MMP1
